A pathway curated in 1 organisms.

Members:
- Tetracenomycin C resistance and export protein, 1 protein
- Tetracenomycin A2 monooxygenase-dioxygenase (EC 1.14.13.200), 1 protein: tetracenomycin A2 + 2 NADPH + 2 O2 + 2 H(+) = tetracenomycin C + 2 NADP(+) + H2O
- Tetracenomycin-F1 monooxygenase (EC 1.13.12.21), 1 protein: tetracenomycin F1 + O2 = tetracenomycin D3 + H2O + H(+)
- Tetracenomycin F2 cyclase (EC 4.2.1.154), 1 protein: tetracenomycin F2 + H(+) = tetracenomycin F1 + H2O
- Tetracenomycin polyketide synthase protein TcmJ (EC 2.3.1.235), 1 protein: 10 malonyl-CoA + 8 H(+) = tetracenomycin F2 + 10 CO2 + 10 CoA + 2 H2O
- Tetracenomycin polyketide synthase ketoacyl synthase alpha subunit (EC 2.3.1.235), 1 protein: 10 malonyl-CoA + 8 H(+) = tetracenomycin F2 + 10 CO2 + 10 CoA + 2 H2O
- Tetracenomycin polyketide synthase ketoacyl synthase beta subunit (EC 2.3.1.235), 1 protein: 10 malonyl-CoA + 8 H(+) = tetracenomycin F2 + 10 CO2 + 10 CoA + 2 H2O
- Tetracenomycin polyketide synthase acyl carrier protein (EC 2.3.1.235), 1 protein: 10 malonyl-CoA + 8 H(+) = tetracenomycin F2 + 10 CO2 + 10 CoA + 2 H2O
- Tetracenomycin biosynthesis bifunctional cyclase/O-methyl transferase TcmN (EC 2.1.1.-, 2.3.1.235), 1 protein: 10 malonyl-CoA + 8 H(+) = tetracenomycin F2 + 10 CO2 + 10 CoA + 2 H2O
- Tetracenomycin polyketide synthesis 8-O-methyl transferase TcmO (EC 2.1.1.-), 1 protein
- Tetracenomycin polyketide synthesis O-methyltransferase TcmP (EC 2.1.1.-), 1 protein
- HTH-type transcriptional regulator TcmR, 1 protein

Pathway: tetracenomycin C biosynthesis (antibiotic biosynthesis).
